Caption: Hypothetical schematic signaling pathway of BGT-induced ICC depolarization. CHRM3, 5HTR3, and 5HTR4 seemingly mediate BGT-induced ICC depolarization to regulate the intracellular calcium, PKC, MAPK, guanylate cycle, and PKG mechanisms to exhibit a response
Paper: A Study on the Effects of Muscarinic and Serotonergic Regulation by Bojanggunbi-tang on the Pacemaker Potential of the Interstitial Cells of Cajal in the Murine Small Intestine. Na Ri Choi, et al. Int J Med Sci. 2023;20(8). PMC10357445, F9
Pathway figure: Hypothetical schematic signaling pathway of BGT-induced ICC depolarization
